Organism: Homo sapiens

Regulation collected from pathway and interaction resources:
- AR (Androgen receptor) regulates transcription of [this gene product] [HTRIdb; PMID 20610535]
- FOXP3 (Forkhead box protein P3) regulates transcription of [this gene product] [HTRIdb; PMID 20554955]
- Binding partners, no direction known: ATXN1 [HPRD, IntAct, SPIKE; PMID 16713569, 32814053]; C19orf44 [HuRI, IntAct; PMID 32296183]; C1QTNF2 [HuRI, IntAct; PMID 25416956, 32296183]; COLGALT2 [HuRI, IntAct; PMID 32296183]; DTX2 [HPRD, HuRI, IntAct, SPIKE; PMID 16189514, 32296183, 16713569]; HMG20A [HPRD, IntAct, SPIKE; PMID 16189514, 25416956, 16713569]; KRTAP10-8 [HuRI, IntAct; PMID 25416956, 32296183]; KRTAP10-9 [HuRI, IntAct; PMID 25416956, 32296183]; LITAF [HuRI, IntAct; PMID 32296183]; MYDGF [HuRI, IntAct; PMID 32296183]

Intercellular roles and location: ecm, intracellular

Target: HPCAL1
Identifier: P37235
Protein name: Hippocalcin-like protein 1